Biperiden
Homo sapiens, Comparative Toxicogenomics Database, MeSH D001712

Biperiden results in increased expression of mRNA:
- BMP6, CXCL8, EREG, IL1A, IL1B, IL24, MET, PID1, SLC7A11 (PMID 32816093)

Biperiden results in decreased activity of protein:
- ABCB4 (PMID 28437613)

Effects on cell and tissue processes:
- Biperiden results in decreased esophagus smooth muscle contraction, in Esophagus (PMID 9798802)
